elloramycin biosynthesis (BRENDA pathway; reactions matched in BKMS-react)

- 8-demethyl-8-alpha-L-rhamnosyl tetracenomycin-C 2'-O-methyltransferase (EC 2.1.1.305): S-adenosyl-L-methionine + 8-demethyl-8-alpha-L-rhamnosyltetracenomycin C = S-adenosyl-L-homocysteine + 8-demethyl-8-(2-O-methyl-alpha-L-rhamnosyl)tetracenomycin C
   note: natural substrates
   ids: MetaCyc RXN-15405; BRENDA BR50857
- 8-demethyl-8-(2-methoxy-alpha-L-rhamnosyl)tetracenomycin-C 3'-O-methyltransferase (EC 2.1.1.306): S-adenosyl-L-methionine + 8-demethyl-8-(2-O-methyl-alpha-L-rhamnosyl)tetracenomycin C = S-adenosyl-L-homocysteine + 8-demethyl-8-(2,3-di-O-methyl-alpha-L-rhamnosyl)tetracenomycin C
   note: natural substrates
   ids: MetaCyc RXN-15404; BRENDA BR50858
- 8-demethyl-8-(2,3-dimethoxy-alpha-L-rhamnosyl)tetracenomycin-C 4'-O-methyltransferase (EC 2.1.1.307): S-adenosyl-L-methionine + 8-demethyl-8-(2,3-di-O-methyl-alpha-L-rhamnosyl)tetracenomycin C = S-adenosyl-L-homocysteine + 8-demethyl-8-(2,3,4-tri-O-methyl-alpha-L-rhamnosyl)tetracenomycin C
   note: natural substrates
   ids: MetaCyc RXN-15403; BRENDA BR50859
- 8-demethyltetracenomycin C L-rhamnosyltransferase (EC 2.4.1.331): dTDP-beta-L-rhamnose + 8-demethyltetracenomycin C = dTDP + 8-demethyl-8-alpha-L-rhamnosyltetracenomycin C
   note: natural substrates
   ids: MetaCyc RXN-15406; BRENDA BR50871
- tetracenomycin F2 synthase (EC 2.3.1.235): 10 malonyl-CoA = tetracenomycin F2 + 10 CoA + 10 CO2 + 2 H2O
   note: natural substrates, multi-step reaction
   ids: MetaCyc RXN-15677; BRENDA BR51186
- tetracenomycin A2 monooxygenase-dioxygenase (EC 1.14.13.200): tetracenomycin B2 + 2 O2 + 2 NADPH + 2 H+ = 8-demethyl tetracenomycin C + 2 NADP+ + H2O
   note: It has been shown that the 4- and 12a-OH groups of the products are derived from two separate dioxygen molecules, while the 4a-OH group is derived from a water molecule |CITS: [11009387]|. Thus water is both used as a substrate and formed from molecular oxygen during catalysis.; natural substrates
   ids: MetaCyc RXN-15407; BRENDA BS429406
- tetracenomycin F2 cyclase (EC 4.2.1.154): tetracenomycin F2 = tetracenomycin F1 + H2O
   note: natural substrates
   ids: KEGG R06699; MetaCyc RXN-15056; BRENDA BR51058
- tetracenomycin-F1 monooxygenase (EC 1.13.12.21): tetracenomycin F1 + O2 = tetracenomycin D3 + H2O
   note: natural substrates
   ids: KEGG R06700; MetaCyc RXN-14695; BRENDA BR50567
Gene names in square brackets are Swiss-Prot proteins with that EC number.